FBXL7 down-regulates AURKA during mitotic entry and in early mitosis

Organism: Homo sapiens
Source: Reactome R-HSA-8854050; GO: negative regulation of mitotic cell cycle (GO:0045930)

The protein levels of aurora kinase A (AURKA) during mitotic entry and in early mitosis can be reduced by the action of the SCF-FBXL7 E3 ubiquitin ligase complex consisting of SKP1, CUL1, RBX1 and FBXL7 subunits. FBXL7 is the substrate recognition subunit of the SCF-FBXL7 complex that associates with the centrosome-bound AURKA, promoting its ubiquitination and proteasome-mediated degradation. Overexpression of FBXL7 results in G2/M cell cycle arrest and apoptosis (Coon et al. 2011).
FBXL7 protein levels are down-regulated by the action of the SCF-FBXL18 E3 ubiquitin ligase complex, consisting of SKP1, CUL1, RBX1 and the substrate recognition subunit FBXL18. FBXL18 binds to the FQ motif of FBXL7, targeting it for ubiquitination and proteasome-mediated degradation, counteracting its pro-apoptotic activity (Liu et al. 2015). Cell cycle stage-dependency of down-regulation of FBXL7 by FBXL18 is unknown.
PMID: 25654763, 22306998

Part of: G2/M Transition

Steps in order:

1. Formation of the SCF-FBXL7 complex
RBX1 + Skp1 + FBXL7 + Cul1 → SCF-FBXL7
Compartment: cytosol
FBXL7 associates with SKP1, CUL1 and RBX1 to form the SCF E3 ubiquitin ligase complex (Coon et al. 2011).
Where:
  SCF-FBXL7 = complex of RBX1, Skp1, Cul1, FBXL7
PMID: 22306998
Leads to: step 2

2. SCF:FBXL7 binds AURKA
SCF-FBXL7 + AURKA → SCF-FBXL7:AURKA
Compartment: cytosol
FBXL7, a component of the SCF E3 ubiquitin ligase complex, associates with aurora kinase A (AURKA) during mitosis (Coon et al. 2012).
Where:
  SCF-FBXL7:AURKA = complex of SCF-FBXL7, AURKA
PMID: 22306998
Leads to: step 3

3. SCF-FBXL7 ubiquitinates AURKA
SCF-FBXL7:AURKA + 3 ubiquitin → SCF-FBXL7:PolyUb-AURKA
Compartment: cytosol
Enzyme or catalyst: SCF-FBXL7:AURKA, ubiquitin protein ligase activity (active unit: SCF-FBXL7) (EC 2.3.2.-)
The SCF-FBXL7 E3 ubiquitin ligase complex, composed of SKP1, CUL1, RBX1 and FBXL7, ubiquitinates aurora kinase A (AURKA), targeting it for degradation (Coon et al. 2012).
Where:
  ubiquitin = any of RPS27A(1-76), UBA52(1-76), UBB(1-76), UBB(77-152), UBB(153-228), UBC(1-76), UBC(77-152), UBC(153-228), UBC(229-304), UBC(305-380), UBC(381-456), UBC(457-532), UBC(533-608), UBC(609-684)
  SCF-FBXL7:PolyUb-AURKA = complex of PolyUb-AURKA, SCF-FBXL7
  PolyUb-AURKA: with ubiquitinylated lysine
PMID: 22306998
Leads to: step 4

4. Proteasome degrades AURKA ubiquitinated by SCF-FBXL7
SCF-FBXL7:PolyUb-AURKA → SCF-FBXL7 + 3 ubiquitin
Compartment: cytosol
Enzyme or catalyst: 26S proteasome, endopeptidase activity
Upon ubiquitination by the SCF-FBXL7 E3 ubiquitin ligase complex, aurora kinase A (AURKA) is degraded by the proteasome (Coon et al. 2012).
Where:
  26S proteasome = complex of 20S CP, 19S regulatory particle
  20S CP = complex of 2 20S CP inner ring, 2 20S CP outer ring
  20S CP inner ring = complex of PSMB3, PSMB7, PSMB5, PSMB6, PSMB4, PSMB2, PSMB1
  20S CP outer ring = complex of PSMA6, PSMA3, PSMA7, PSMA1, PSMA5, PSMA2, PSMA4
  19S regulatory particle = complex of 19S RP lid, 19S RP base
  19S RP lid = complex of PSMD8, LP2
  LP2 = complex of 19S RP Lid Module 1, 19S RP LP3
  19S RP Lid Module 1 = complex of PSMD11, RPN8:RPN5:RPN9:RPN11
  RPN8:RPN5:RPN9:RPN11 = complex of PSMD14, PSMD7, PSMD12, PSMD13
  19S RP LP3 = complex of PSMD6, PSMD3, SEM1
  19S RP base = complex of ADRM1, PSMD1, RPT5:RPT4, PSMC2:PSMC1:PSMD2, RPT3:RPT6
  RPT5:RPT4 = complex of PSMC6, PSMC3
  PSMC2:PSMC1:PSMD2 = complex of RPT1:RPT2, PSMD2
  RPT1:RPT2 = complex of PSMC1, PSMC2
  RPT3:RPT6 = complex of PSMC5, PSMC4
PMID: 22306998

5. SCF-FBXL18 ubiquitinates FBXL7
FBXL7 + 3 ubiquitin → PolyUb-K109-FBXL7
Compartment: cytosol
Enzyme or catalyst: SCF-FBXL18, ubiquitin protein ligase activity (EC 2.3.2.-)
FBXL18, a substrate recognition subunit of the SCF E3 ubiquitin ligase complex can bind to the FQ motif of FBXL7. The E3 ubiquitin ligase complex SCF-FBXL18 (SKP1:CUL1:RBX1:FBXL18) polyubiquitinates FBXL7 on lysine residue K109, targeting it for proteasome-mediated degradation (Liu et al. 2015).
Where:
  PolyUb-K109-FBXL7: with ubiquitinylated lysine at 109
  SCF-FBXL18 = complex of RBX1, FBXL18, Skp1, Cul1
PMID: 25654763
Leads to: step 6

6. Proteasome-mediated degradation of PolyUb-FBXL7
PolyUb-K109-FBXL7 → 3 ubiquitin
Compartment: cytosol
Enzyme or catalyst: 26S proteasome, endopeptidase activity
FBXL7, polyubiquitinated by the FBXL18-containing SCF complex, is degraded by the proteasome (Liu et al. 2015).
PMID: 25654763

Participating genes (42): ADRM1, AURKA, CUL1, FBXL18, FBXL7, PSMA1, PSMA2, PSMA3, PSMA4, PSMA5, PSMA6, PSMA7, PSMB1, PSMB2, PSMB3, PSMB4, PSMB5, PSMB6, PSMB7, PSMC1, PSMC2, PSMC3, PSMC4, PSMC5, PSMC6, PSMD1, PSMD11, PSMD12, PSMD13, PSMD14, PSMD2, PSMD3, PSMD6, PSMD7, PSMD8, RBX1, RPS27A, SEM1, SKP1, UBA52, UBB, UBC